Organism: Escherichia coli O8 (strain IAI1)

Sub-pathway: sulfite from sulfate
Step 1 of 3: Sulfate adenylyltransferase subunit 2, gene cysD (ECIAI1_2854), UniProt B7LXG4, EC 2.7.7.4
  sulfate + ATP + H(+) = adenosine 5'-phosphosulfate + diphosphate [RHEA:18133]
  Evidence for the pathway: by sequence model
Step 1 of 3: Sulfate adenylyltransferase subunit 1, gene cysN (ECIAI1_2853), UniProt B7LXG3, EC 2.7.7.4
  sulfate + ATP + H(+) = adenosine 5'-phosphosulfate + diphosphate [RHEA:18133]
  Function: With CysD forms the ATP sulfurylase (ATPS) that catalyzes the adenylation of sulfate producing adenosine 5'-phosphosulfate (APS) and diphosphate, the first enzymatic step in sulfur assimilation pathway. APS synthesis involves the formation of a high-energy phosphoric-sulfuric acid anhydride bond driven by GTP hydrolysis by CysN coupled to ATP hydrolysis by CysD.
  Evidence for the pathway: by sequence model
Step 2 of 3: Adenylyl-sulfate kinase, gene cysC (ECIAI1_2852), UniProt B7LXG2, EC 2.7.1.25
  adenosine 5'-phosphosulfate + ATP = 3'-phosphoadenylyl sulfate + ADP + H(+) [RHEA:24152]
  Evidence for the pathway: by sequence model
Step 3 of 3: Phosphoadenosine 5'-phosphosulfate reductase, gene cysH (ECIAI1_2866), UniProt B7LXH5, EC 1.8.4.8
  [thioredoxin]-disulfide + sulfite + adenosine 3',5'-bisphosphate + 2 H(+) = [thioredoxin]-dithiol + 3'-phosphoadenylyl sulfate [RHEA:11724]
  Location: Cytoplasm
  Function: Catalyzes the formation of sulfite from phosphoadenosine 5'-phosphosulfate (PAPS) using thioredoxin as an electron donor.
  Evidence for the pathway: by sequence model

Sub-pathway: hydrogen sulfide from sulfite (NADPH route)
Step 1 of 1: Sulfite reductase [NADPH] hemoprotein beta-component, gene cysI (ECIAI1_2867), UniProt B7LXH6, EC 1.8.1.2
  hydrogen sulfide + 3 NADP(+) + 3 H2O = sulfite + 3 NADPH + 4 H(+) [RHEA:13801]
  Cofactors: siroheme, [4Fe-4S] cluster
  Function: Component of the sulfite reductase complex that catalyzes the 6-electron reduction of sulfite to sulfide. This is one of several activities required for the biosynthesis of L-cysteine from sulfate.
  Evidence for the pathway: by sequence model

Pathway: hydrogen sulfide biosynthesis (sulfur metabolism) in Escherichia coli O8 (strain IAI1).
